Methanogenesis: ADP phosphorylation via the Na+-motive force in Methanothermobacter thermautotrophicus str. Delta H
Subsystem of Casini2022 - genome scale metabolic model (iMTD22IC) of Methanothermobacter thermautotrophicus Delta H (BioModels MODEL2211290001), a genome-scale metabolic model of Methanothermobacter thermautotrophicus str. Delta H. It holds 2 reactions and 11 genes.

1. NhaA: Sodium ion/proton antiporter; pH regulation
   Extracellular proton, H+_e [extracellular] + Sodium cation, Na+_c [cytosol] <=> Intracellular proton, H+_c [cytosol] + Sodium cation, Na+_e [extracellular]
   Genes: ISG35_03545
   KEGG R00086

2. AhaA-IK: A1A0 ATP synthase complex, EC 3.6.3.15
   ADP [cytosol] + Phosphate [cytosol] + Intracellular proton, H+_c [cytosol] + 4 Sodium cation, Na+_e [extracellular] <=> ATP [cytosol] + H2O [cytosol] + 4 Sodium cation, Na+_c [cytosol]
   Genes: ISG35_04500 and ISG35_04505 and ISG35_04510 and ISG35_04515 and ISG35_04520 and ISG35_04525 and ISG35_04530 and ISG35_04535 and ISG35_04540 and ISG35_04545
   KEGG R00086